Organism: Homo sapiens

Steps (the source gives no order):

1. Transport
Reaction: RELB:NFKB2 [cytoplasm] -> RELB:NFKB2 [Nucleus]
Where:
  RELB:NFKB2 = complex of RELB, NFKB2
Evidence (PubMed): 1942228, 15546385

2. Binding
Participants: RELA, NFKB1
Location: Nucleus
Evidence (PubMed): 18292573

3. Transport
Reaction: NFKB1 [cytoplasm] -> NFKB1 [Nucleus]
Evidence (PubMed): 18292573, 19103156

4. Binding
Participants: LTA, TNFRSF1A
Location: plasma membrane
Evidence (PubMed): 8123048, 8387891, 9235946

5. Transport
Reaction: RELA [cytoplasm] -> RELA [Nucleus]
Evidence (PubMed): 18292573, 19103156

6. Binding
Participants: LTBR, LTB:LTA
Location: plasma membrane
Where:
  LTB:LTA = complex of LTB, LTA
Evidence (PubMed): 15771586, 15546385

7. Binding
Participants: LTA, TNFRSF1B
Location: plasma membrane
Evidence (PubMed): 2160731, 8123048

8. Binding
Participants: NFKB2, RELB
Location: Nucleus
Evidence (PubMed): 12505990, 16195333

9. Binding
Participants: LTB, LTA
Location: plasma membrane
Evidence (PubMed): 9317127, 19561618

10. Binding
Participants: TRAF3, LTBR
Location: cytoplasm
Evidence (PubMed): 9388227, 9122217

11. Transport
Reaction: RELA:NFKB1 [cytoplasm] -> NFKB1:RELA [Nucleus]
Where:
  RELA:NFKB1 = complex of RELA, NFKB1
  NFKB1:RELA = complex of NFKB1, RELA
Evidence (PubMed): 15546385

12. Binding
Participants: TNFRSF19, LTA
Location: plasma membrane
Evidence (PubMed): 18202551

13. Binding
Participants: TNFRSF14, LTA
Location: plasma membrane
Evidence (PubMed): 11164894

14. Transport
Reaction: NFKB2 [cytoplasm] -> NFKB2 [Nucleus]
Evidence (PubMed): 1942228

15. Binding
Participants: TRAF5, LTBR
Location: cytoplasm
Evidence (PubMed): 8663299

16. Phosphorylation
Reaction: AKT1 -> AKT1 {phosphorylated}
Location: cytoplasm

17. Phosphorylation
Reaction: NFKBIA -> NFKBIA {phosphorylated}
Location: cytoplasm

18. Protein cleavage
Reaction: NFKBIA -> NFKBIA
Location: cytoplasm

19. Phosphorylation
Reaction: IKBKG -> IKBKG {phosphorylated}
Location: cytoplasm

20. Phosphorylation
Reaction: JUN -> JUN {phosphorylated}
Location: Nucleus

Genes (17): AKT1, IKBKG, JUN, LTA, LTB, LTBR, NFKB1, NFKB2, NFKBIA, RELA, RELB, TNFRSF14, TNFRSF19, TNFRSF1A, TNFRSF1B, TRAF3, TRAF5

These steps make up the pathway: TNFSF1
NetPath / Institute of Bioinformatics